EIF5B
Type: protein
Organism: Homo sapiens
Identifier: O60841
Protein name: Eukaryotic translation initiation factor 5B

Curated causal relations that act on it:
EIF5 (Eukaryotic translation initiation factor 5) up-regulates the activity of EIF5B by relocalization.
  Evidence (PMID 30211544; Homo sapiens): eIF5B promotes ribosomal subunit joining, with the help of eIF1A. Upon subunit joining, eIF5B hydrolyzes GTP and is released together with eIF1A. We found that human eIF5 interacts with eIF5B and may help recruit eIF5B to the PIC.